Relations of Homo sapiens PPP2R3C in Comparative Toxicogenomics Database, through Pathway Commons
Pathway Commons computed the links between genes from records about chemicals. Many just mean that two genes share a chemical or a treatment in the cited papers.

PPP2R3C has its state changed by ABCB1 [PMID 25728017, 28903495]; ALAD [PMID 16341691, 19515364, 20510440, 28903495, 30025905, 30081045]; ALDH2 [PMID 28212632, 28903495]; BACH1 [PMID 28903495, 36096218]; GCLM [PMID 25728017, 28903495]; GSTT1 [PMID 25728017, 28903495]; HECTD4 [PMID 28212632, 28903495]; MT2A [PMID 22005883, 28903495]; MYL2 [PMID 28212632, 28903495]; SLC11A2 [PMID 25483413, 28903495]; SLC4A7 [PMID 17687451, 28903495]; STIM1 [PMID 24953315, 28903495]; TRPC1 [PMID 24953315, 28903495]; VDR [PMID 19515364, 20692022, 23433214, 28903495].
PPP2R3C is affected by (-)-epigallocatechin 3-gallate [PMID 22079256]; 2-methylcholine [PMID 21179406]; Copper [PMID 30911355]; N(alpha)-methyl-L-tryptophan [PMID 31054353]; Resveratrol [PMID 23557933]; all-trans-retinoic acid [PMID 33167477]; aristolochic acid A [PMID 33212167]; bisphenol A [PMID 28505145, 28582417]; cadmium atom [PMID 35301059]; chelator [PMID 30911355]; cyclosporin A [PMID 20106945, 25562108]; dicrotophos [PMID 28302478]; doxorubicin [PMID 29803840]; gallic acid [PMID 34408198]; lead(0) [PMID 28903495]; methyl methanesulfonate [PMID 23649840]; potassium chromate [PMID 22079256]; progesterone [PMID 18037150]; quercetin [PMID 21632981]; sunitinib [PMID 31533062]; temozolomide [PMID 31758290].